SynGO synapse annotation of DISC1
Organism: Homo sapiens
Type: Gene Ontology causal activity model
Rationale: Fig.6: "Electron micrograph of DISC1 immunoreactivity in the neuropil in Brodmann Area 9" - "The mostcommon configuration was an unlabeled AT forming anasymmetric synapse with a spine that had immunoreac-tivity deposited on the PSD and throughout the spine." - "Labeled ATs formed synapses with labeled spines and dendrites; insome of these, only the PSD of the postsynaptic structurewas labeled. Immunolabeled ATs formed asymmetric andsymmetric synapses with equal frequency" Note: AT means axon terminal (presynapse).. Experimental description: - "DISC1 Immunoreactivity at the Lightand Ultrastructural Level in the HumanNeocortex"

Annotated activities:
1. activity of DISC1 [PMID 16736468]
   occurs in: postsynaptic density (part of glutamatergic synapse (part of neocortex)) [PMID 16736468]

Gene products: DISC1